Pathway figure: Incorporation characteristics of exogenous 15N-labeled thymidine, deoxyadenosine, deoxyguanosine and deoxycytidine into bacterial DNA
Paper: Incorporation characteristics of exogenous 15N-labeled thymidine, deoxyadenosine, deoxyguanosine and deoxycytidine into bacterial DNA. Kenji Tsuchiya, et al. PLoS One. 2020;15(2):e0229740. PMC7046229, F5

Caption: dC; deoxycytidine, dCMP; deoxycytidine monophosphate, dCDP; deoxycytidine diphosphate, dCTP; deoxycytidine triphosphate, dU; deoxyuridine, dUMP; deoxyuridine monophosphate, dT; thymidine, dTMP; thymidine monophosphate, dTDP; thymidine diphosphate, dTTP; thymidine triphosphate. dC is phosphorylated by deoxycytidine kinase, and dU and dT are phosphorylated by thymidine kinase.
